Pyrrole-2-carbonyl-[pcp] + FADH2 + Cl- + Oxygen <=> 5-Chloro-1H-pyrrole-2-carbonyl-[peptidyl-carrier protein] + FAD + 2 H2O
KEGG reaction R12021

## Equation
Pyrrole-2-carbonyl-[pcp] + FADH2 + Cl- + Oxygen <=> 5-Chloro-1H-pyrrole-2-carbonyl-[peptidyl-carrier protein] + FAD + 2 H2O

## Compounds
* H2O (C00001, H2O)
* Oxygen (C00007, O2)
* FAD (C00016, C27H33N9O15P2)
* Cl- (C00698, Cl)
* FADH2 (C01352, C27H35N9O15P2)
* Pyrrole-2-carbonyl-[pcp] (C12483, C5H4NOSR)
* 5-Chloro-1H-pyrrole-2-carbonyl-[peptidyl-carrier protein] (C21855, C5H3ClNOSR)

## Enzymes
* 1H-pyrrole-2-carbonyl-[peptidyl-carrier protein] chlorinase (EC 1.14.19.56)

## Comment
* the first step of two-step reaction (see R12023, R12021+R12022)

## Cross-references
* RHEA: 56387
